Relations of Homo sapiens MIR3182 in Comparative Toxicogenomics Database, through Pathway Commons

MIR3182 is affected by beryllium sulfate [PMID 33197057]; paraquat [PMID 25314302].